dlx2a (ZFIN:ZDB-GENE-980526-212)
GO-CAM causal activity model. Organism: Danio rerio.

Annotated activities:
- dlx2a acts causally upstream of or within cartilage development [genetic interaction: PMID 18158147]
- dlx2a acts causally upstream of or within peripheral nervous system development [mutant phenotype: PMID 18158147]
- dlx2a acts causally upstream of or within neural crest cell development [mutant phenotype: PMID 18158147]
- dlx2a acts causally upstream of or within pharyngeal system development [mutant phenotype: PMID 18158147]
- dlx2a acts causally upstream of or within embryonic viscerocranium morphogenesis [genetic interaction: PMID 20573696]
- dlx2a acts causally upstream of or within ribosome biogenesis [mutant phenotype: PMID 25913037]